MNXR143051: Pectin exchange

Reaction: Pectin (MNXM148417) [side 1] = Pectin (MNXM148417) [side 2]
Mass and charge balanced. Transport between compartments.
Compounds:
- Pectin (MNXM148417; biggM:pectin)

The same reaction in each source database:
- BiGG EX_pectin_e (Pectin exchange): Pectin C6H7O6 [model boundary] = Pectin C6H7O6 [extracellular]
